7-cyano-7-deazaguanine biosynthesis in Aliivibrio salmonicida (strain LFI1238) (Vibrio salmonicida (strain LFI1238))

Class: Purine metabolism

Member: 7-cyano-7-deazaguanine synthase, gene queC (VSAL_I1965), UniProt B6EH68, EC 6.3.4.20
  7-carboxy-7-carbaguanine + NH4(+) + 2 ATP => 7-cyano-7-carbaguanine + 2 AMP + 2 diphosphate + 2 H(+) [RHEA:27982]
  7-carboxy-7-carbaguanine + ATP + H(+) => 7-carboxyadenylyl-7-carbaguanine + diphosphate [RHEA:85175]
  7-carboxyadenylyl-7-carbaguanine + NH4(+) => 7-amido-7-carbaguanine + AMP + 2 H(+) [RHEA:85179]
  7-amido-7-carbaguanine + ATP => 7-iminomethyladenylyl-7-carbaguanine + diphosphate [RHEA:85183]
  7-iminomethyladenylyl-7-carbaguanine => 7-cyano-7-carbaguanine + AMP + H(+) [RHEA:85187]
  Cofactors: Zn(2+)
  Evidence for the pathway: by sequence model
